MNXR135609: reaction in the MetaNetX namespace

Reaction: Thermobiszeaxanthin-15-15 (MNXM1368766) = thermozeaxanthin-17 (MNXM1372479)
Not balanced or not checked.
Compounds:
- Thermobiszeaxanthin-15-15 (MNXM1368766; seedM:cpd14688), C82H132O14, charge 0, SMILES CC1=C(/C=C/C(C)=C/C=C/C(C)=C/C=C/C=C(C)/C=C/C=C(C)/C=C/C2=C(C)C[C@@H](OC3O[C@H](COC(=O)CCCCCCCCCCCC(C)C)[C@@H](O)[C@H](O)[C@H]3O)CC2(C)C)C(C)(C)C[C@H](OC2O[C@H](COC(=O)CCCCCCCCCCCC(C)C)[C@@H](O)[C@H](O)[C@H]2O)C1
- thermozeaxanthin-17 (MNXM1372479; chebi:80207), C63H98O8, charge 0, SMILES CC1=C(/C=C/C(C)=C/C=C/C(C)=C/C=C/C=C(C)/C=C/C=C(C)/C=C/C2=C(C)C[C@@H](O[C@@H]3O[C@H](COC(=O)CCCCCCCCCCCCCC(C)C)[C@@H](O)[C@H](O)[C@H]3O)CC2(C)C)C(C)(C)C[C@H](O)C1

The same reaction in each source database:
- ModelSEED rxn07427: Thermozeaxanthin-17 = Thermobiszeaxanthin-15-15
